# Li-Campeau syndrome
KEGG disease H02712
Category: Congenital malformation

Li-Campeau syndrome (LICAS) is a neurodevelopmental syndrome with epilepsy, ptosis, and hypothyroidism. Mutations in UBR7 cause this disease. UBR7 is an E3 ligase protein with recognizable UBR-box and PHD domains. It has been suggested UBR7 is a potential negative regulator of the N-degron N-end rule pathway.

Genes:
UBR7 (ubiquitin protein ligase E3 component n-recognin 7)

Classification:
Human diseases in ICD-11 classification > 20 Developmental anomalies > LD90  Conditions with disorders of intellectual development as a relevant clinical feature

Cross-references:
ICD-11: LD90.Y
OMIM: 619189

References:
Li C et al. UBR7 functions with UBR5 in the Notch signaling pathway and is involved in a neurodevelopmental syndrome with epilepsy, ptosis, and hypothyroidism. Am J Hum Genet 108:134-147 (2021) doi:10.1016/j.ajhg.2020.11.018
